Variant: MPZ mutation
KEGG variant 4359v1, Homo sapiens
Type: Loss of function
Gene: MPZ  myelin protein zero

Variations:
* mutations; OmimVar: 159440

Networks:
* IgSF CAM signaling (nt06546)

Diseases:
* Charcot-Marie-Tooth disease (H00264)
* Roussy-Levy syndrome (H01155)
* Congenital hypomyelinating neuropathy (H02357)
* Dejerine-Sottas disease (H02359)

References:
* McCulloch MK et al. Navigating the Landscape of CMT1B: Understanding Genetic Pathways, Disease Models, and Potential Therapeutic Approaches. Int J Mol Sci 25:ijms25179227 (2024) doi:10.3390/ijms25179227
* Marrosu MG et al. Charcot-Marie-Tooth disease type 2 associated with mutation of the myelin protein zero gene. Neurology 50:1397-401 (1998) PMID:9595994
* De Jonghe P et al. The Thr124Met mutation in the peripheral myelin protein zero (MPZ) gene is associated with a clinically distinct Charcot-Marie-Tooth phenotype. Brain 122 ( Pt 2):281-90 (1999) doi:10.1093/brain/122.2.281
* Mastaglia FL et al. Novel mutation in the myelin protein zero gene in a family with intermediate hereditary motor and sensory neuropathy. J Neurol Neurosurg Psychiatry 67:174-9 (1999) doi:10.1136/jnnp.67.2.174
* Hayasaka K et al. De novo mutation of the myelin P0 gene in Dejerine-Sottas disease (hereditary motor and sensory neuropathy type III). Nat Genet 5:266-8 (1993) PMID:7506095
* Plante-Bordeneuve V et al. The Roussy-Levy family: from the original description to the gene.
